Organism: Escherichia coli K-12 MG1655
Source: sRNATarBase 3

Repressed targets (9):
- rpoS, RNA polymerase sigma factor RpoS: mRNA target
- yobF, DUF2527 domain-containing protein YobF: mRNA target
- wrbA, NAD(P)H:quinone oxidoreductase: mRNA target
- flhD, DNA-binding transcriptional dual regulator FlhD: mRNA target, target positions -23..-2; sRNA positions 53..74
- pqqL, periplasmic metalloprotease: mRNA target
- uhpT, hexose-6-phosphate:phosphate antiporter: mRNA target
- dps, DNA protection during starvation protein: mRNA target
- gadB, glutamate decarboxylase B: mRNA target
- yhiM, inner membrane protein YhiM: mRNA target

Small RNA: oxyS
Regulator gene: ncRNA
